Type: small molecule
Organism: Homo sapiens

Targets:
1. [this small molecule] up-regulates the quantity of 2'-deoxyinosine 5'-phosphate(2-) (small molecule) as its precursor. PMID 29884623

Regulator: N(6)-methyl-dAMP(2-)
Identifier: CHEBI:169976